Organism: Escherichia coli K-12 MG1655
Location: Cell membrane; Lipid-anchor (Probable)
General function: Inorganic ion transport and metabolism
Specific function: This protein is a component of a D-methionine permease, a binding protein-dependent, ATP-driven transport system

Reactions:
L-Methionine + Adenosine triphosphate + Water => Adenosine diphosphate + Phosphate + Hydrogen ion + L-Methionine + ADP
L-Methionine + Adenosine triphosphate + Water => Adenosine diphosphate + Pyrophosphate + Hydrogen ion + L-Methionine + ADP

Metabolites:
Adenosine triphosphate; ADP; D-Methionine; Hydrogen ion; L-Methionine; Phosphate; Water

References:
PMID 9278503, PMID 12169620, PMID 1459951, PMID 16738553

Protein: D-methionine-binding lipoprotein metQ (metQ, b0197, UniProt P28635)